Target: CACNB2
Organism: Homo sapiens
Identifier: Q08289
Protein name: Voltage-dependent L-type calcium channel subunit beta-2

Regulation collected from pathway and interaction resources:
1. PRKACA (cAMP-dependent protein kinase catalytic subunit alpha) activates CACNB2 [HPRD, PhosphoPoint, PhosphoSite, SIGNOR, iPTMnet, phosphoELM; PMID 10441130, 10567342]
2. CAMK2D (Calcium/calmodulin-dependent protein kinase type II subunit delta) activates CACNB2 [PhosphoSite, SIGNOR, iPTMnet; PMID 20194790]
3. GEM (GTP-binding protein GEM) inhibits CACNB2 [SIGNOR; PMID 14701738]
4. PRKDC (DNA-dependent protein kinase catalytic subunit) acts on CACNB2 [NetworKIN, PhosphoPoint; PMID 17570479]
5. Signalling regulators without a cited paper, each activates CACNB2: CNR1 [Wang]
6. Signalling regulators without a cited paper, each acts on CACNB2: PRKX, PRKY [HPRD, phosphoELM]
7. Signalling regulators without a cited paper, each inhibits CACNB2: STX1A [Wang]
8. FOXP3 (Forkhead box protein P3) regulates transcription of CACNB2 [HTRIdb; PMID 20554955]
9. Phosphorylation at Thr164 by PRKACA [KEA; PMID 10441130]
10. Phosphorylation at Thr165 by PRKACA [KEA; PMID 10441130]
11. Phosphorylation at Thr171 by PRKACA [KEA; PMID 10441130]
12. Phosphorylation at Thr191 by PRKACA [KEA; PMID 10441130]
13. Phosphorylation at Thr219 by PRKACA [HPRD, KEA, phosphoELM; PMID 10441130]; PRKX [HPRD, phosphoELM]; PRKY [HPRD, phosphoELM]
14. Phosphorylation at Ser459 by PRKACA [KEA; PMID 10441130, 10567342]
15. Phosphorylation at Ser460 by PRKACA [KEA; PMID 10441130, 10567342]
16. Phosphorylation at Ser462 by PRKACA [KEA; PMID 10441130, 10567342]
17. Phosphorylation at Ser466 by PRKACA [KEA; PMID 10441130, 10567342]
18. Phosphorylation at Ser473 by PRKACA [KEA; PMID 10441130, 10567342]
19. Phosphorylation at Ser476 by PRKACA [KEA; PMID 10441130, 10567342]
20. Phosphorylation at Ser478 by PRKACA [KEA; PMID 10441130, 10567342]
21. Phosphorylation at Ser479 by PRKACA [KEA; PMID 10441130, 10567342]
22. Phosphorylation at Ser480 by PRKACA [KEA; PMID 10441130, 10567342]
23. Phosphorylation at Ser481 by PRKACA [KEA; PMID 10441130, 10567342]
24. Phosphorylation at Ser482 by PRKACA [KEA; PMID 10441130, 10567342]
25. Phosphorylation at Ser483 by PRKACA [HPRD, KEA; PMID 10441130, 10567342]
26. Phosphorylation at Ser485 by PRKACA [KEA; PMID 10441130, 10567342]
27. Phosphorylation at Ser486 by PRKACA [KEA; PMID 10441130, 10567342]
28. Phosphorylation at Ser487 by PRKACA [KEA; PMID 10441130, 10567342]
29. Phosphorylation at Ser490 by PRKACA [KEA; PMID 10441130, 10567342]
30. Phosphorylation at Ser492 by PRKACA [KEA; PMID 10441130, 10567342]
31. Phosphorylation at Ser493 by PRKACA [KEA; PMID 10441130, 10567342]
32. Phosphorylation at Ser494 by PRKACA [KEA; PMID 10441130, 10567342]
33. Phosphorylation at Ser495 by PRKACA [HPRD, KEA; PMID 10441130, 10567342]
34. Phosphorylation at Ser496 by PRKACA [KEA; PMID 10441130, 10567342]
35. Phosphorylation at Thr499 by CAMK2D [PhosphoSite]
36. Phosphorylation at Ser505 by PRKACA [KEA; PMID 10441130, 10567342]
37. Phosphorylation at Ser506 by PRKACA [KEA; PMID 10441130, 10567342]
38. Phosphorylation at Ser507 by PRKACA [KEA; PMID 10441130, 10567342]
39. Phosphorylation at Ser509 by PRKACA [KEA; PMID 10441130, 10567342]
40. Phosphorylation at Ser510 by PRKACA [KEA; PMID 10441130, 10567342]
41. Phosphorylation at Ser511 by PRKACA [KEA; PMID 10441130, 10567342]
42. Phosphorylation at Ser514 by PRKACA [HPRD, KEA, SIGNOR, phosphoELM; PMID 10441130, 10567342]; PRKX [HPRD, phosphoELM]; PRKY [HPRD, phosphoELM]
43. Phosphorylation at Ser533 by PRKACA [HPRD, KEA, SIGNOR, phosphoELM; PMID 10441130, 10567342]; PRKX [HPRD, phosphoELM]; PRKY [HPRD, phosphoELM]
44. Phosphorylation at Ser534 by PRKACA [HPRD, KEA, SIGNOR, phosphoELM; PMID 10441130, 10567342]; PRKX [HPRD, phosphoELM]; PRKY [HPRD, phosphoELM]
45. Phosphorylation at Ser535 by PRKACA [HPRD, KEA; PMID 10441130, 10567342]
46. Phosphorylation at Thr554 by CAMK2D [PhosphoSite, SIGNOR; PMID 20194790]
47. Binding partners, no direction known: CACNA1C [HINT, Wang; PMID 18535142, 37207277, 38555290]

Intercellular roles and location: intracellular, ion channel, plasma membrane, transporter